L-valine biosynthesis in Bacillus anthracis (strain CDC 684 / NRRL 3495)

Class: Amino-acid biosynthesis

Sub-pathway: L-valine from pyruvate
Step 3 of 4: Dihydroxy-acid dehydratase, gene ilvD (BAMEG_2739), UniProt C3L6P6, EC 4.2.1.9
  (2R)-2,3-dihydroxy-3-methylbutanoate => 3-methyl-2-oxobutanoate + H2O [RHEA:24809]
  (2R,3R)-2,3-dihydroxy-3-methylpentanoate => (S)-3-methyl-2-oxopentanoate + H2O [RHEA:27694]
  Cofactors: [2Fe-2S] cluster, Mg(2+)
  Evidence for the pathway: by sequence model
